Regulon: LexA regulon
Organism: Prochlorococcus marinus str. MIT 9313
Source: RegPrecise 3
Regulator type: Transcription factor
Regulation mode: repressor
Size: 4 genes in 4 operons
Method: comparative genomics reconstruction; positions are relative to the first gene's start codon
Biological process: SOS response
Effector: DNA damage
Regulator family: LexA
Regulator locus tag: PMT0380
Regulog: LexA - Cyanobacteria

Regulated operons:
- umuC. Site: AGTATCTTTGTACT at -52 (score 4.5). Genes: umuC (PMT0638): DNA polymerase V, subunit C.
- umuD. Site: GGAACGGGTGTACT at -20 (score 4.4). Genes: umuD (PMT0635): DNA polymerase V, subunit D.
- lexA. Site: GGTACACATGTATT at -28 (score 4.6). Genes: lexA (PMT0380): SOS-response repressor and protease LexA (EC 3.4.21.88).
- recA. Site: GGTACGTCTGTACT at -145 (score 4.9). Genes: recA (PMT1727): Recombinase A.
